Biosynthetic pathway and multifunctionality of the Pseudomonas quinolone signal (PQS)
The Pseudomonas Quinolone Signal (PQS): Not Just for Quorum Sensing Anymore. Jinshui Lin, et al. Front Cell Infect Microbiol. 2018;8:230. PMC6039570, Figure 1

Biosynthetic pathway and multifunctionality of the Pseudomonas quinolone signal (PQS). Biosynthesis of HHQ requires PqsABCDE proteins. The mono-oxygenase PqsH then converts HHQ to PQS. PQS has been implicated in quorum sensing, iron acquisition, cytotoxicity, outer-membrane vesicle biogenesis, and modulation of the host immune response. See text for details. ROS, reactive oxygen species; IL-12, interleukin-12; IL-2, interleukin-2; TNF-α, tumor necrosis factor-α; T2Rs, taste family 2 bitter receptor proteins; NrF2, transcription factor NrF2; HO-1, heme oxygenase-1; NF-κB, nuclear transcription factor-κB; HIF-1, hypoxia-inducible factor 1; OM, outer membrane; IM, inner membrane; OMV, outer membrane vesicle; the dotted lines indicate a hypothesis. A second mono-oxygenase, PqsL, is required together with the pqsABCDE gene products for the synthesis of HQNO. Intermediates and products of the alkylquinolone biosynthetic pathway: 2-ABA-CoA, 2-aminobenzoylacetyl-coenzyme A; 2-ABA, 2-aminobenzoylacetate; 2-HABA, 2-hydroxylaminobenzoylacetate, HHQ, 2-heptyl-4-quinolone; HQNO, 4-hydroxy-2-heptylquinoline-N-oxide; PQS, 2-heptyl-3-hydroxy-4-quinolone.
